A compound

Properties:
  Formula: C12H9ClO2
  Exact mass: 220.0291
  Mol weight: 220.6517

Name of this compound: 2-Chloro-4,4'-biphenyldiol
KEGG compound C14191
Also called: 2-Chloro-(1,1'-biphenyl)-4,4'-diol

Cross-references:
  CAS: 56858-70-9
  PubChem: 7847001
  ChEBI: 34267
  NIKKAJI: J772.317B
